Regulator: ALYREF (Aly/REF export factor)
Species: Homo sapiens
Database: CollecTRI2
Regulator class: candidate transcription cofactor
Content: signed links from curated resources and from text mining of abstracts (ExTRI2); counts in brackets are statements of an increase or a decrease

Activated targets (14):
- ACACA (acetyl-CoA carboxylase alpha): ExTRI2; PMID 37845385
- DDX39B (DExD-box helicase 39B): ExTRI2; PMID 23299939
- EGFR (epidermal growth factor receptor): ExTRI2 (2 up, 0 down); PMID 38164181
- FOSB (FosB proto-oncogene, AP-1 transcription factor subunit): ExTRI2; PMID 35402225
- JUN (Jun proto-oncogene, AP-1 transcription factor subunit): ExTRI2; PMID 35402225
- MYC (MYC proto-oncogene, bHLH transcription factor): ExTRI2 (2 up, 0 down); PMID 17234882, 33447056
- NEAT1 (nuclear paraspeckle assembly transcript 1): ExTRI2; PMID 35776213
- NSUN2 (NOP2/Sun RNA methyltransferase 2): ExTRI2; PMID 36806253
- RABL6 (RAB, member RAS oncogene family like 6): ExTRI2; PMID 36806253
- TFEB (transcription factor EB): ExTRI2 (2 up, 0 down); PMID 33589500
- TK1 (thymidine kinase 1): ExTRI2; PMID 36806253
- TP53 (tumor protein p53): ExTRI2; PMID 12357032
- TRAJ60 (T cell receptor alpha joining 60 (pseudogene)): ExTRI2 (6 up, 0 down); PMID 9119228, 15943804
- YAP1 (Yes1 associated transcriptional regulator): ExTRI2; PMID 36123390, 37537569

Repressed targets (3):
- MADCAM1 (mucosal vascular addressin cell adhesion molecule 1): ExTRI2; PMID 10910194, 9316640
- RRP1B (ribosomal RNA processing 1B): ExTRI2; PMID 23242234
- CD82 (CD82 molecule): ExTRI2; PMID 23242234

Targets with no sign in the literature, given a positive sign by the database's default rules (12):
- AGFG1 (ArfGAP with FG repeats 1): ExTRI2; PMID 36806253
- CDKN1A (cyclin dependent kinase inhibitor 1A): ExTRI2; PMID 34570675
- CSN1S1 (casein alpha s1): ExTRI2; PMID 10910194
- ENPP2 (ectonucleotide pyrophosphatase/phosphodiesterase 2): ExTRI2; PMID 33093178
- EPHX1 (epoxide hydrolase 1): ExTRI2; PMID 25992604
- HSPA4 (heat shock protein family A (Hsp70) member 4): ExTRI2; PMID 19165146
- NANOG (Nanog homeobox): ExTRI2; PMID 37640449
- POLDIP3 (DNA polymerase delta interacting protein 3): ExTRI2; PMID 16984396
- RELA (RELA proto-oncogene, NF-kB subunit): ExTRI2; PMID 35402225
- STAT3 (signal transducer and activator of transcription 3): ExTRI2; PMID 35402225
- TRBV20OR9-2 (T cell receptor beta variable 20/OR9-2 (non-functional)): ExTRI2; PMID 15699141
- USP3 (ubiquitin specific peptidase 3): ExTRI2; PMID 33767157
